RECON1: Arginine and Proline Metabolism
Organism: Homo sapiens
33 reactions and 33 genes.

reaction | equation | compartment | EC | gene rule | PMID
Adenosylmethionine decarboxylase | S-Adenosyl-L-methionine + H+ -> S-Adenosylmethioninamine + CO2 | cytosol | 4.1.1.50 | AMD1 | -
Arginine decarboxylase, mitochondrial | L-Arginine + H+ -> Agmatine + CO2 | mitochondria | 4.1.1.19 | AZIN2 | -
Agmatinase (m) | Agmatine + H2O -> Putrescine + Urea | mitochondria | 3.5.3.11 | AGMAT | -
D-proline oxidase, perixosomal | O2 + D-Proline -> 1-Pyrroline-2-carboxylate + Hydrogen peroxide + H+ | peroxisome/glyoxysome | 1.4.3.3 | DAO | -
L glutamate 5 semialdehyde dehydratase  reversible  mitochondrial | L-Glutamate 5-semialdehyde <-> 1-Pyrroline-5-carboxylate + H2O + H+ | mitochondria | - | - | -
Pyrroline-5-carboxylate reductase, mitochondria | 1-Pyrroline-5-carboxylate + 2 H+ + NADPH -> NADP+ + L-Proline | mitochondria | 1.5.1.2 | PYCR1 or PYCR1 | -
Proline dehydrogenase (m) | FAD + L-Proline -> 1-Pyrroline-5-carboxylate + FADH2 + H+ | mitochondria | 1.5.-.-, 1.5.99.8 | PRODH | -
Pyrroline-5-carboxylate reductase (m) | 1-Pyrroline-5-carboxylate + 2 H+ + NADH -> NAD+ + L-Proline | mitochondria | 1.5.1.2, 1.5.99.8 | PYCR1 or PYCR1 | -
Proline oxidase  NAD   mitochondrial | NAD+ + L-Proline -> 1-Pyrroline-5-carboxylate + 2 H+ + NADH | mitochondria | 1.5.1.2, 1.5.99.8 | PRODH | -
L hydroxyproline dehydrogenase  NAD   mitochondrial | Trans 4 Hydroxy L proline + NAD+ -> L 1 Pyrroline 3 hydroxy 5 carboxylate + 2 H+ + NADH | mitochondria | 1.5.1.2, 1.5.1.12 | ALDH4A1 or ALDH4A1 | -
L 1 Pyrroline 3 hydroxy 5 carboxylate spontaneous conversion to L 4 Hydroxyglutamate semialdehyde  mitochondrial | L 1 Pyrroline 3 hydroxy 5 carboxylate + H2O + H+ <-> L 4 Hydroxyglutamate semialdehyde | mitochondria | - | - | -
L 4 hydroxyglutamate semialdehyde dehydrogenase  mitochondrial | L 4 Hydroxyglutamate semialdehyde + H2O + NAD+ <-> L erythro 4 Hydroxyglutamate + 2 H+ + NADH | mitochondria | 1.2.1.88 | ALDH4A1 or ALDH4A1 | -
L-erythro-4-Hydroxyglutamate:2-oxoglutarate aminotransferase 2, mitochondrial | L erythro 4 Hydroxyglutamate + Oxaloacetate -> 4 Hydroxy 2 oxoglutarate + L-Aspartate | mitochondria | - | GOT2 | -
2-dehydro-3-deoxy-phosphogluconate aldolase, mitochondrial | 4 Hydroxy 2 oxoglutarate <-> Glyoxylate + Pyruvate | mitochondria | 4.1.3.16, 4.1.3.42 | - | -
L erythro 4 Hydroxyglutamate2 oxoglutarate aminotransferase  mitochondrial | 2-Oxoglutarate + L erythro 4 Hydroxyglutamate -> 4 Hydroxy 2 oxoglutarate + L-Glutamate | mitochondria | 2.6.1.23 | GOT2 | -
L 1 pyrroline 3 hydroxy 5 carboxylate dehydrogenase | L 1 Pyrroline 3 hydroxy 5 carboxylate + 2 H2O + NAD+ -> L erythro 4 Hydroxyglutamate + H+ + NADH | mitochondria | 1.5.1.12, 1.2.1.88 | ALDH4A1 or ALDH4A1 | -
5  methylthioadenosine phosphorylase | 5-Methylthioadenosine + Phosphate -> 5-Methylthio-5-deoxy-D-ribose 1-phosphate + Adenine | cytosol | 2.4.2.28 | MTAP | -
5-methylthioribose-1-phosphate isomerase | 5-Methylthio-5-deoxy-D-ribose 1-phosphate <-> 5-Methylthio-5-deoxy-D-ribulose 1-phosphate | cytosol | 5.3.1.23 | - | -
5-Methylthio-5-deoxy-D-ribulose 1-phosphate dehydratase | 5-Methylthio-5-deoxy-D-ribulose 1-phosphate -> 2,3-diketo-5-methylthio-1-phosphopentane + H2O | cytosol | 4.2.1.109 | - | -
2,3-diketo-5-methylthio-1-phosphopentane degradation reaction | 2,3-diketo-5-methylthio-1-phosphopentane + H2O + O2 -> 2-keto-4-methylthiobutyrate + Formate + 2 H+ + Phosphate | cytosol | - | - | -
2-keto-4-methylthiobutyrate transamination | 2-keto-4-methylthiobutyrate + L-Glutamine + H+ -> L-Glutamate + L-Methionine | cytosol | - | - | -
2-keto-4-methylthiobutyrate transamination | 2-keto-4-methylthiobutyrate + L-Glutamate -> 2-Oxoglutarate + L-Methionine | cytosol | 2.6.1.57, 2.6.1.5 | - | -
L erythro 4 Hydroxyglutamate2 oxoglutarate aminotransferase | 2-Oxoglutarate + L erythro 4 Hydroxyglutamate -> 4 Hydroxy 2 oxoglutarate + L-Glutamate | cytosol | 2.6.1.23 | GOT1 | -
N4-Acetylaminobutanal:NAD+ oxidoreductase (m) | H2O + N4 Acetylaminobutanal + NAD+ -> 4 Acetamidobutanoate + 2 H+ + NADH | mitochondria | 1.2.1.3 | ALDH4A1 or ALDH1B1 or ALDH2 | -
L-Arginine,NADPH:oxygen oxidoreductase (N-(omega)-hydroxyarginine-forming) | L-Arginine + H+ + NADPH + O2 -> H2O + NADP+ + N-(omega)-Hydroxyarginine | cytosol | 1.14.13.39 | NOS1 or NOS2 or NOS2P2 or NOS2P1 or NOS3 or NOS2 | -
Nitric Oxide Synthase (NO forming) | NADPH + 2 N-(omega)-Hydroxyarginine + 2 O2 -> 2 L-Citrulline + 2 H2O + H+ + NADP+ + 2 Nitric oxide | cytosol | 1.14.13.39 | NOS1 or NOS2 or NOS2P1 or NOS2P2 or NOS3 or NOS2 | -
Proline dehydrogenase | FAD + L-Proline -> 1-Pyrroline-5-carboxylate + FADH2 + H+ | cytosol | 1.5.-.-, 1.5.99.8 | PRODH2 | -
Putrescine acetyltransferase | Acetyl-CoA + Putrescine -> N Acetylputrescine + CoA + H+ | cytosol | 2.3.1.57 | SAT2 or SAT1 | -
N acetylputrescine oxygen oxireductase  deaminating | N Acetylputrescine + H2O + O2 -> Hydrogen peroxide + N4 Acetylaminobutanal + Ammonium | cytosol | 1.4.3.4 | MAOB or MAOA | -
N4 AcetylaminobutanalNAD oxidoreductase | H2O + N4 Acetylaminobutanal + NAD+ -> 4 Acetamidobutanoate + 2 H+ + NADH | cytosol | 1.2.1.3 | ALDH1A2 or ALDH9A1 or ALDH1A1 or ALDH1A2 or ALDH7A1 or ALDH3A2 or ALDH1A2 | -
Putrescine:oxygen oxidoreductase (deaminating) | H2O + O2 + Putrescine -> 4-Aminobutanal + Hydrogen peroxide + Ammonium | cytosol | 1.4.3.10, 1.4.3.6, 1.4.3.22 | AOC3 or AOC1 or AOC2 or AOC2 | -
Proline oxidase  L proline  NAD | NAD+ + L-Proline -> 1-Pyrroline-5-carboxylate + 2 H+ + NADH | cytosol | 1.5.1.2, 1.5.99.8 | PRODH2 | -
L-Proline,2-oxoglutarate:oxygen oxidoreductase (4-hydroxylating) (ER) | 2-Oxoglutarate + O2 + L-Proline -> Trans 4 Hydroxy L proline + CO2 + Succinate | endoplasmic reticulum | 1.14.11.2 | (P4HB and P4HA1) or (P4HB and P4HA2) | -

Genes: ALDH4A1, AMD1, AGMAT, MAOB, MAOA, AZIN2, GOT2, DAO, GOT1, MTAP, ALDH1A2, ALDH9A1, ALDH1A1, ALDH7A1, ALDH3A2, ALDH1B1, ALDH2, NOS1, NOS2, NOS2P2, NOS2P1, NOS3, PRODH2, PRODH, SAT2, SAT1, AOC3, AOC1, AOC2, P4HB, P4HA1, P4HA2, PYCR1